Automatic matches of the figure's words to Homo sapiens gene names (unchecked): PLCD3, PRKCZ, PLCG2, PRKD3, PRKCQ, PRKCI, PLCD4, RYR1, PLCB1, PRKCH, PLCE1, PLCZ1, PRKCA, PRKCB, PLCD1, PRKCD, PLCB2, PRKCE, PRKCG, PLCG1, PLCB3, PLCB4

Caption: Signaling pathways potentially involved in altered AT1 receptor function and enhanced myogenic reactivity in CHF. Evidence provided by suggests that myogenic constriction is enhanced in heart failure and appears to be linked to altered AT1 receptor function. These authors suggest that preformed and stored Ang II is released and local elevated Ang II levels increase myogenic tone. An alternative hypothesis is that the AT1 receptor itself, its coupling to Gq and/or phospholipase C (PLC) is (are) modified in heart failure leading to constitutive activation of this pathway. Future studies should be designed to investigate the possible role of downstream events such as smooth muscle membrane potential, voltage-dependent and stretch-activated cation and anion channels, mechanisms regulating global intracellular Ca2+ levels, the ryanodine receptor (RyR) which is responsible for generating Ca2+ sparks and inositol-tris-phosphate (IP3)-Ca2+ release channels, protein kinase C (PKC) and other kinases (Rho, Ras, MAPK, Erk, etc.), cytoskeletal and contractile proteins, all of which have been implicated to play role in generating myogenic tone ().
Paper: Increased peripheral resistance in heart failure: new evidence suggests an alteration in vascular smooth muscle function. Jonathan Ledoux, et al. Br J Pharmacol. 2003 Aug;139(7):1245-1248. PMC1573961, Figure 2
Pathway figure: Signaling pathways potentially involved in altered AT1 receptor function and enhanced myogenic reactivity in CHF
